TRAPPC2L: innate immunity interactions
Curated in InnateDB. Organism: Homo sapiens.

APP physically associates with TRAPPC2L (physical association). protein array, PMID 21832049